Type: protein
Organism: Homo sapiens

Targets:
[this protein] up-regulates the activity of AKT (protein family) by binding. PMID 27119228
[this protein] up-regulates the activity of PI3K (complex) by binding. PMID 27119228
[this protein] up-regulates the activity of AMOTL1 by ubiquitination. PMID 27498087
[this protein] stabilizes TP73 by ubiquitination. PMID 12890487

Regulator: HECW2
Identifier: Q9P2P5
Protein name: E3 ubiquitin-protein ligase HECW2